Organism: Neisseria meningitidis serogroup A / serotype 4A (strain DSM 15465 / Z2491)

Member: UDP-glucose 4-epimerase, gene galE (NMA0203), UniProt P56997, EC 5.1.3.2
  UDP-alpha-D-glucose = UDP-alpha-D-galactose [RHEA:22168]
  Cofactors: NAD(+)

Pathway: galactose metabolism (carbohydrate metabolism) in Neisseria meningitidis serogroup A / serotype 4A (strain DSM 15465 / Z2491).
